MNXR152038: phosphoenolpyruvate:D-arabinose-5-phosphate C-(1-carboxyvinyl)transferase (phosphate-hydrolysing, 2-carboxy-2-oxoethyl-forming)

Reaction: D-arabinose 5-phosphate (MNXM1137677) + 3 H(+) (MNXM1) + phosphoenolpyruvate (MNXM73) + H2O (WATER) = 8-phospho-3-deoxy-D-manno-oct-2-ulosonic acid (MNXM739663) + phosphate (MNXM9)
Mass and charge balanced.
EC numbers: 2.5.1.54 (3-deoxy-7-phosphoheptulonate synthase); 2.5.1.55 (3-deoxy-8-phosphooctulonate synthase)

The same reaction in each source database:
- KEGG R03254 (phosphoenolpyruvate:D-arabinose-5-phosphate C-(1-carboxyvinyl)transferase (phosphate-hydrolysing, 2-carboxy-2-oxoethyl-forming); 2-dehydro-3-deoxy-D-octonate-8-phosphate D-arabinose-5-phosphate-lyase (pyruvate-phosphorylating)): 3-Deoxy-D-manno-octulosonate 8-phosphate + Orthophosphate <=> Phosphoenolpyruvate + D-Arabinose 5-phosphate + H2O
- SABIO-RK 3075: Phosphate + 3-Deoxy-D-manno-octulosonate 8-phosphate = Phosphoenolpyruvate + H2O + D-Arabinose 5-phosphate
